Genipin 1-beta-gentiobioside
KEGG compound C16965

## Properties
- Formula: C23H34O15
- Exact mass: 550.1898
- Mol weight: 550.51

## Cross-references
- CAS: 29307-60-6
- PubChem: 96023451
- KNApSAcK: C00042554
- NIKKAJI: J444.960F
